NADH dehydrogenase [ubiquinone] 1 alpha subcomplex subunit 2 (gene NDUFA2, UniProt O43678, HMDBP00159, locus 5q31); also called CI-B8, Complex I-B8, NADH-ubiquinone oxidoreductase B8 subunit

Organism: Homo sapiens
Type: enzyme
Location: Peripheral membrane protein; Mitochondrion inner membrane; Matrix side
General function: Involved in NADH dehydrogenase (ubiquinone) activity
Specific function: Accessory subunit of the mitochondrial membrane respiratory chain NADH dehydrogenase (Complex I), that is believed not to be involved in catalysis. Complex I functions in the transfer of electrons from NADH to the respiratory chain. The immediate electron acceptor for the enzyme is believed to be ubiquinone
Domains: L51_S25_CI-B8 (PF05047)

Associated metabolites
NADH; Sulfide; Fe2+; NAD; FAD; QH2; Ubiquinone-1; Ubiquinone-2

References
PMID 15489334, PMID 19413330, PMID 16959974, PMID 11042152, PMID 12611891, PMID 9425316, PMID 15341729